Relations of Homo sapiens MTCL3 in Comparative Toxicogenomics Database, through Pathway Commons
Gene-to-gene relations here were derived automatically, often by joining two papers through a shared chemical. They need not mean that one gene acts on the other.

MTCL3 has its expression controlled by NOG [PMID 27188386]; TGFB1 [PMID 30165855].
MTCL3 is affected by 17beta-estradiol [PMID 30165855]; 3-methylcholanthrene [PMID 20348232]; Arsenic Trioxide [PMID 26705709]; N(alpha)-methyl-L-tryptophan [PMID 31054353]; aflatoxin B1 [PMID 27153756]; all-trans-retinoic acid [PMID 21934132]; arsenite(3-) [PMID 23974009]; benzo[a]pyrene [PMID 27901495]; cisplatin [PMID 27392435]; dorsomorphin [PMID 27188386]; methylmercury chloride [PMID 23179753]; thimerosal [PMID 27188386]; valproic acid [PMID 23179753, 24383497, 25979313, 27188386, 29154799]; vorinostat [PMID 27188386].
MTCL3 is in a complex with AHR.